Hydrogen sulfide biosynthesis in Pelodictyon phaeoclathratiforme (strain DSM 5477 / BU-1)

Class: Sulfur metabolism

Sub-pathway: sulfite from sulfate
Step 1 of 3: Sulfate adenylyltransferase, gene sat (Ppha_0041), UniProt B4SAM9, EC 2.7.7.4
  sulfate + ATP + H(+) = adenosine 5'-phosphosulfate + diphosphate [RHEA:18133]
  Evidence for the pathway: by sequence model
